Regulator: PPM1D (protein phosphatase, Mg2+/Mn2+ dependent 1D)
Species: Homo sapiens
Database: CollecTRI2
Regulator class: candidate transcription cofactor
Content: signed links from curated resources and from text mining of abstracts (ExTRI2); counts in brackets are statements of an increase or a decrease

Activated targets (36):
- GLI1 (GLI family zinc finger 1): ExTRI2; PMID 23146903
- CCNB1 (cyclin B1): ExTRI2 (4 up, 0 down); PMID 25123458, 23745790, 25839408
- VIM (vimentin): ExTRI2 (2 up, 0 down); PMID 35019523, 37193620
- CCND1 (cyclin D1): ExTRI2 (2 up, 0 down); PMID 25797250, 35019523, 16254685
- PGR (progesterone receptor): ExTRI2 (4 up, 0 down); PMID 16352595
- PKP2 (plakophilin 2): ExTRI2 (2 up, 0 down); PMID 33506895
- VEGFC (vascular endothelial growth factor C): ExTRI2 (2 up, 0 down); PMID 25797250
- POU5F1 (POU class 5 homeobox 1): ExTRI2 (2 up, 1 down); PMID 30576481, 20803129, 28185954
- NLK (nemo like kinase): ExTRI2; PMID 28185954
- CXCR6 (C-X-C motif chemokine receptor 6): ExTRI2; PMID 24632620
- CCNE1 (cyclin E1): ExTRI2 (2 up, 0 down); PMID 37067201
- ESR1 (estrogen receptor 1): ExTRI2; PMID 16352595
- MYC (MYC proto-oncogene, bHLH transcription factor): ExTRI2; PMID 25797250
- PPP3CA (protein phosphatase 3 catalytic subunit alpha): ExTRI2; PMID 35019523
- MMP9 (matrix metallopeptidase 9): ExTRI2 (4 up, 0 down); PMID 25797250, 35019523, 24801909
- GLA (galactosidase alpha): ExTRI2; PMID 23966632
- HIPK2 (homeodomain interacting protein kinase 2): ExTRI2; PMID 27077811
- GRK5 (G protein-coupled receptor kinase 5): ExTRI2; PMID 24632620
- PIWIL1 (piwi like RNA-mediated gene silencing 1): ExTRI2; PMID 30629479
- TAS2R63P (taste 2 receptor member 63, pseudogene): ExTRI2 (2 up, 0 down); PMID 37357059
- MAPK1 (mitogen-activated protein kinase 1): ExTRI2; PMID 23369183, 30576481
- CXCR4 (C-X-C motif chemokine receptor 4): ExTRI2 (2 up, 0 down); PMID 24632620
- ACTA2 (actin alpha 2, smooth muscle): ExTRI2; PMID 37193620
- MTOR (mechanistic target of rapamycin kinase): ExTRI2 (3 up, 0 down); PMID 28417018, 37357059, 29367109
- STAT5A (signal transducer and activator of transcription 5A): ExTRI2; PMID 23369183
- BAX (BCL2 associated X, apoptosis regulator): ExTRI2 (4 up, 0 down); PMID 22065775, 25742468, 22544321, 26084932
- SHH (sonic hedgehog signaling molecule): ExTRI2; PMID 29128669
- DCX (doublecortin): ExTRI2; PMID 30048716
- ARG1 (arginase 1): ExTRI2; PMID 37193620
- MRC1 (mannose receptor C-type 1): ExTRI2; PMID 37193620
- PCNA (proliferating cell nuclear antigen): ExTRI2; PMID 22325093
- NAPRT (nicotinate phosphoribosyltransferase): ExTRI2 (2 up, 0 down); PMID 31439867
- SLC4A1AP (solute carrier family 4 member 1 adaptor protein): ExTRI2; PMID 36060052
- CDH2 (cadherin 2): ExTRI2; PMID 30361445
- AKT1 (AKT serine/threonine kinase 1): ExTRI2 (3 up, 1 down); PMID 27121065, 37357059, 29556286
- LEP (leptin): ExTRI2 (2 up, 1 down); PMID 25379953, 28180926

Repressed targets (42):
- CCL2 (C-C motif chemokine ligand 2): ExTRI2; PMID 25601473
- NOS2 (nitric oxide synthase 2): ExTRI2; PMID 37193620
- PLK1 (polo like kinase 1): ExTRI2; PMID 19713933
- VEGFA (vascular endothelial growth factor A): ExTRI2 (0 up, 2 down); PMID 35538489
- RELA (RELA proto-oncogene, NF-kB subunit): ExTRI2 (0 up, 2 down); PMID 33239342, 19377466, 28027003
- IL17A (interleukin 17A): ExTRI2 (0 up, 4 down); PMID 25601473, 26950306, 28417018
- ATM (ATM serine/threonine kinase): ExTRI2 (0 up, 9 down); PMID 28417018, 37357059, 27121065, 27626308, 17939684, 16949371, 18265945, 19808970 and 3 more
- BBC3 (BCL2 binding component 3): ExTRI2; PMID 29903248
- WIF1 (Wnt inhibitory factor 1): ExTRI2; PMID 20803129
- OCLN (occludin): ExTRI2 (1 up, 1 down); PMID 29128669, 30361445
- CDKN2A (cyclin dependent kinase inhibitor 2A): ExTRI2 (1 up, 5 down); PMID 19544416, 24970693, 25060857, 16897432, 18265945
- TNF (tumor necrosis factor): ExTRI2 (0 up, 4 down); PMID 37193620, 25601473, 29128669, 28417018
- CDKN1B (cyclin dependent kinase inhibitor 1B): ExTRI2; PMID 31959038
- SNAI1 (snail family transcriptional repressor 1): ExTRI2 (1 up, 1 down); PMID 27121065
- CDKN1A (cyclin dependent kinase inhibitor 1A): ExTRI2 (1 up, 2 down); PMID 35019523, 29367109, 25590690
- CXCL3 (C-X-C motif chemokine ligand 3): ExTRI2 (0 up, 2 down); PMID 25601473
- UNG (uracil DNA glycosylase): ExTRI2 (0 up, 2 down); PMID 15539943, 15327777
- IL6 (interleukin 6): ExTRI2 (1 up, 3 down); PMID 29128669, 33452162, 28417018, 28524834
- H2AX (H2A.X variant histone): ExTRI2 (0 up, 7 down); PMID 20460517, 27626308, 27686532, 29733326, 25658463
- CHEK2 (checkpoint kinase 2): ExTRI2 (0 up, 6 down); PMID 16798742, 16936775, 20226795, 16311512, 17685927, 25658463, 28027003
- BCL2L1 (BCL2 like 1): ExTRI2; PMID 22544321
- ODF1 (outer dense fiber of sperm tails 1): ExTRI2; PMID 30629479
- MDM2 (MDM2 proto-oncogene): ExTRI2 (3 up, 2 down); PMID 22379189, 21546907, 25742468, 17936559, 17939684, 28027003, 18333294
- DND1 (DND microRNA-mediated repression inhibitor 1): ExTRI2; PMID 28185954
- DDX4 (DEAD-box helicase 4): ExTRI2; PMID 28185954
- NANOS3 (nanos C2HC-type zinc finger 3): ExTRI2; PMID 28185954
- KPNA2 (karyopherin subunit alpha 2): ExTRI2 (1 up, 1 down); PMID 31127650
- PTK2 (protein tyrosine kinase 2): ExTRI2; PMID 17692050
- RAD51 (RAD51 recombinase): ExTRI2; PMID 32229503
- IL9 (interleukin 9): ExTRI2; PMID 28732646
- CLDN4 (claudin 4): ExTRI2; PMID 17965834
- TP53 (tumor protein p53): ExTRI2 (4 up, 64 down); PMID 15870257, 28417018, 33917342, 24970693, 25060857, 22037313, 32927737, 37709843 and 60 more
- CHEK1 (checkpoint kinase 1): ExTRI2 (1 up, 4 down); PMID 15870257, 21927021, 15970689, 28027003
- IL1B (interleukin 1 beta): ExTRI2; PMID 29128669
- TJP1 (tight junction protein 1): ExTRI2 (1 up, 1 down); PMID 29128669, 30361445
- PRM2 (protamine 2): ExTRI2; PMID 30629479
- MAPK14 (mitogen-activated protein kinase 14): ExTRI2 (0 up, 6 down); PMID 22983193, 35019523, 28440479, 26351212, 32296033, 28027003, 17219434
- SMAD4 (SMAD family member 4): ExTRI2; PMID 32103600
- IL12B (interleukin 12B): ExTRI2; PMID 29128669
- ITGAM (integrin subunit alpha M): ExTRI2; PMID 27687530
- CDH1 (cadherin 1): ExTRI2; PMID 37193620
- LIF (LIF interleukin 6 family cytokine): ExTRI2; PMID 19907922

Targets with no sign in the literature, given a positive sign by the database's default rules (20):
- CORO1A (coronin 1A): ExTRI2; PMID 37386173
- RPS6KA3 (ribosomal protein S6 kinase A3): ExTRI2; PMID 29290690
- XPA (XPA, DNA damage recognition and repair factor): ExTRI2; PMID 20451471
- NPM1 (nucleophosmin 1): ExTRI2; PMID 27619510
- MAPK3 (mitogen-activated protein kinase 3): ExTRI2; PMID 28027003
- GRIA1 (glutamate ionotropic receptor AMPA type subunit 1): ExTRI2; PMID 27158969
- PTK2B (protein tyrosine kinase 2 beta): ExTRI2; PMID 29556286
- GSK3B (glycogen synthase kinase 3 beta): ExTRI2; PMID 29556286
- DKK3 (dickkopf Wnt signaling pathway inhibitor 3): ExTRI2; PMID 24911145
- CXCR2 (C-X-C motif chemokine receptor 2): ExTRI2; PMID 30407218
- SMC1A (structural maintenance of chromosomes 1A): ExTRI2; PMID 17939684
- ATR (ATR checkpoint kinase): ExTRI2; PMID 17939684
- ELAVL1 (ELAV like RNA binding protein 1): ExTRI2; PMID 28027003
- SOD1 (superoxide dismutase 1): ExTRI2; PMID 10491179, 37693622
- MMP2 (matrix metallopeptidase 2): ExTRI2; PMID 28915621
- XPC (XPC complex subunit, DNA damage recognition and repair factor): ExTRI2; PMID 20451471
- CCAR2 (cell cycle and apoptosis regulator 2): ExTRI2; PMID 33982878
- MDM4 (MDM4 regulator of p53): ExTRI2; PMID 19808970
- BST2 (bone marrow stromal cell antigen 2): ExTRI2; PMID 34716317
- BIN2 (bridging integrator 2): ExTRI2; PMID 31619012
